Regulon: Fur regulon
Species: Caldicellulosiruptor saccharolyticus DSM 8903
Database: RegPrecise 3
Biological process: Iron homeostasis
Effector: Iron ion, (Fe2+)
Regulator family: FUR
Regulator locus tag: Csac_1741
Regulog: Fur - Thermoanaerobacterales
Regulator type: Transcription factor
Regulation mode: repressor
Size: 3 genes in 2 operons
Method: comparative genomics reconstruction; positions are relative to the first gene's start codon

Regulated operons:
- ftr. Sites: ATTGAAAGTGAAAATCAAT at -43 (score 5.3); AGTGAAAATCAATTTCAAA at -37 (score 5.8). Genes: ftr (Csac_0536): High-affinity Fe2+ permease, FTR family.
- feoA-feoB. Site: ATTGAGAATAATTCTCAAT at -98 (score 6.2). Genes: feoA (Csac_1739): Ferrous iron transport protein A; feoB (Csac_1740): Ferrous iron transport protein B.
